ALDH1A1 (aldehyde dehydrogenase 1 family, member A1)
Signalling relations curated in SPIKE. Organism: Homo sapiens.

- Upstream: TLX1 activates (+) ALDH1A1 by transcription regulation [Rice 2008, PMID 18082256]
- Upstream: RARA regulates (effect not stated) ALDH1A1 by transcription regulation [Balmer 2005, PMID 16081280]
- Upstream: TLX1 regulates (effect not stated) ALDH1A1 by transcription regulation [Brendolan 2005, PMID 15944191]
- Interacts with: ALDH1A1 (Y2H) [PMID 16189514]; ALDH1A1 (Y2H) [PMID 16189514]